Isoquinoline alkaloid biosynthesis in Saccharomyces cerevisiae S288C
Subsystem of Smallbone2013 - Yeast metabolic model with modular rate law (BioModels BIOMD0000000472), a genome-scale metabolic model of Saccharomyces cerevisiae S288C. It holds 1 reaction.
The model assigns no subsystems; reactions are grouped by the KEGG pathway of their KEGG reaction, so a group may be only a fragment of its pathway.

1. tyrosine transaminase
   3-(4-hydroxyphenyl)pyruvate + L-glutamate ⇌ 2-oxoglutarate + L-tyrosine  (cell)
   KEGG R00734